# hsa-miR-3121-3p

Organism: Homo sapiens
Source: miRTarBase
Content: experimentally tested microRNA to target interactions; genes are those of the organism named

Repressed targets with strong evidence (1):
- RAP1GAP (RAP1 GTPase activating protein): Luciferase reporter assay, qRT-PCR, Western blotting (site AAUAAAUUCUAUUUA); PMID 33178761

Weak evidence from HITS-CLIP, PMID 19536157 (6):
FUT9 ALG9 LIN9 GEM CCBE1 KLHDC10

Weak evidence from HITS-CLIP, PMID 21572407 (1):
- AHSA2P (activator of HSP90 ATPase homolog 2, pseudogene)

Weak evidence from HITS-CLIP, PMID 23313552 (5):
ADM, ATP11A, CPS1, KITLG, WDR35

Weak evidence from HITS-CLIP, PMID 23824327 (12):
POFUT1, GTF2I, TMC7, ZNF362, KLHL8, TAL1, DERL2, GXYLT2, RAP2B, TMEM231, ZKSCAN4, MFSD6

Weak evidence from HITS-CLIP, PMID 27418678 (1):
- HSDL2 (hydroxysteroid dehydrogenase like 2)

Weak evidence from PAR-CLIP, PMID 20371350 (13):
AGO4, CBX2, ELAVL1, HSPA5, PDXP, SMC1A, SMIM13, SNHG32, SYNCRIP, TUBB2A, YAP1, ZBTB18, ZIC5

Weak evidence from PAR-CLIP, PMID 21572407 (31):
- CD46 (CD46 molecule)
- ARHGEF26 (Rho guanine nucleotide exchange factor 26)
- MOAP1 (modulator of apoptosis 1)
- PPP1CC (protein phosphatase 1 catalytic subunit gamma)
- WWTR1 (WW domain containing transcription regulator 1)
- HIF1A (hypoxia inducible factor 1 subunit alpha)
- SPRED3 (sprouty related EVH1 domain containing 3)
- SLC16A9 (solute carrier family 16 member 9)
- CITED2 (Cbp/p300 interacting transactivator with ED-rich tail 2)
- RPL7L1 (ribosomal protein L7 like 1)
- PLEKHA6 (pleckstrin homology domain containing A6)
- ZFP82 (ZFP82 zinc finger protein)
- HNRNPA0 (heterogeneous nuclear ribonucleoprotein A0)
- AKAP1 (A-kinase anchoring protein 1)
- CMIP (c-Maf inducing protein)
- TM7SF3 (transmembrane 7 superfamily member 3)
- TPD52 (tumor protein D52)
- SH3GLB1 (SH3 domain containing GRB2 like, endophilin B1)
- CAMSAP2 (calmodulin regulated spectrin associated protein family member 2)
- IRF2BP2 (interferon regulatory factor 2 binding protein 2)
- PNPO (pyridoxamine 5'-phosphate oxidase)
- PICALM (phosphatidylinositol binding clathrin assembly protein)
- MARVELD2 (MARVEL domain containing 2)
- PCMTD1 (protein-L-isoaspartate (D-aspartate) O-methyltransferase domain containing 1)
- PPP6R1 (protein phosphatase 6 regulatory subunit 1)
- ELMOD2 (ELMO domain containing 2)
- COCH (cochlin)
- BEND4 (BEN domain containing 4)
- NUFIP2 (nuclear FMR1 interacting protein 2)
- ZNF260 (zinc finger protein 260)
- AGFG1 (ArfGAP with FG repeats 1)

Weak evidence from PAR-CLIP, PMID 22012620 (17):
- AGO2 (argonaute RISC catalytic component 2)
- BPTF (bromodomain PHD finger transcription factor)
- CCDC169 (coiled-coil domain containing 169)
- DPY19L3 (dpy-19 like C-mannosyltransferase 3)
- ERGIC2 (ERGIC and golgi 2)
- FOXB1 (forkhead box B1)
- PLXDC1 (plexin domain containing 1)
- POLR3K (RNA polymerase III subunit K)
- SAR1A (secretion associated Ras related GTPase 1A)
- SOD2 (superoxide dismutase 2)
- ST6GALNAC3 (ST6 N-acetylgalactosaminide alpha-2,6-sialyltransferase 3)
- TIMM17A (translocase of inner mitochondrial membrane 17A)
- TIPARP (TCDD inducible poly(ADP-ribose) polymerase)
- TMEM220 (transmembrane protein 220)
- TTLL5 (tubulin tyrosine ligase like 5)
- ZNF223 (zinc finger protein 223)
- ZNF329 (zinc finger protein 329)

Weak evidence from PAR-CLIP, PMID 22100165 (9):
ELAVL4, FEM1C, GABRB1, GPR75, PLSCR1, PPP1R9A, TENM4, TRIP13, TXN

Weak evidence from PAR-CLIP, PMID 22291592 (4):
CSNK1G2, INO80D, NCBP3, SDE2

Weak evidence from PAR-CLIP, PMID 23446348 (14):
ZNF273 ARSJ IFNAR1 FEM1B TNFSF9 ACTN4 TUBG1 PIP4P1 PPM1A TNRC6A DNTTIP2 KIF23 NLK LDLR

Weak evidence from PAR-CLIP, PMID 23592263 (19):
AIDA, ARHGAP39, ATL3, BTG2, CDC25A, DENND5B, EOGT, INHBA, NPM1, PDE4DIP, PEDS1, PEDS1-UBE2V1, RASSF8, RBM27, REL, THBS1, UBE2V1, WDR1, ZNF460

Weak evidence from PAR-CLIP, PMID 24398324 (5):
ACVR1B BCL9L KIF5B RBM12B RPSA2

Weak evidence from PAR-CLIP, PMID 26701625 (4):
- ADGRG7 (adhesion G protein-coupled receptor G7)
- FBXL18 (F-box and leucine rich repeat protein 18)
- REEP4 (receptor accessory protein 4)
- YWHAZ (tyrosine 3-monooxygenase/tryptophan 5-monooxygenase activation protein zeta)

Weak evidence from PAR-CLIP, PMID 27292025 (2):
DGKB, MTRNR2L4
